# Heart
Organism: Homo sapiens
Source: PanglaoDB, organ

Members (122):
1. ABCG2, ACTA1, ACTC1, ACTN2, ADGRL2, ADIPOQ, ADIPOR1, ADIPOR2, ADM, ADPRHL1, ALPK3, ANKRD1, AQP1, ART3, ASB2, ATP2A2, B3GAT1, BDNF, BMP4, CASQ2, CCN2, CD36, CKB, CKM, CKMT2, CORO6, CPT1A, CSRP3, CTNNB1, CXCR4, DES, DMD, ENO3, ETV2, FABP4, FGF2, FGF23, FHL2, FMOD, FUT4, GATA4, GATA6, GJA5, GJC1, GPIHBP1, HAMP, HAND1, HAND2, HEY2, HMGB2
2. HSPB7, IL11RA, ISL1, JPH2, KCNK3, KIT, KITLG, LOX, MB, MESP1, MFN2, MHRT, MITF, MTTP, MYBPC3, MYH6, MYH7, MYH7B, MYL2, MYL3, MYL4, MYL7, MYOM1, MYOM2, MYOZ2, NEFM, NEXN, NKX2-5, NOTCH1, NPPA, NPPB, NPPC, OBSCN, P48772, PDE1A, PDE4D, PDLIM5, PLN, PNMT, PYGM, RBM20, RBM24, RRAD, RYR2, SGPL1, SLC5A1, SLN, SMPX, SORBS2, SOX18
3. SPEG, STC1, STRN, TBX18, TBX20, TBX3, TBX4, TCAP, TNNC1, TNNI1, TNNI3, TNNT2, TPM1, TRDN, TRIM63, TRPV1, TTN, TXLNB, VLDLR, WNT5A, WT1, ZFPM2